PI3K-Akt signaling pathway influenced by XLGB
Deciphering the underlying mechanism of Xianlinggubao capsule against osteoporosis by network pharmacology. Hangsheng Bao, et al. BMC Complement Med Ther. 2020;20:208. PMC7333287, F9

PI3K-Akt signaling pathway influenced by XLGB. The red nodes represent the hub genes, the green nodes represent other genes and the blue nodes is the genes of this pathway

Text mining of the figure suggests these Homo sapiens genes: RHEB, GRB2, NOS3, EGFR, EGF, GSK3B, MYC, CDK2, JAK2, BAD, BCL2, RXRA, MDM2, TP53
